Relations of Homo sapiens FAM27E5 in Comparative Toxicogenomics Database, through Pathway Commons

FAM27E5 is affected by benzo[a]pyrene [PMID 27901495]; butanal [PMID 26079696]; paracetamol [PMID 22230336]; pentanal [PMID 26079696]; valproic acid [PMID 29154799].